FBXW5: innate immunity interactions
Curated in InnateDB. Organism: Homo sapiens.

- FBXW5 interacts with CUL4A (physical association). anti tag coimmunoprecipitation, kidney cell line, PMID 18381890; affinity chromatography technology, PMID 18381890; affinity chromatography technology, PMID 17079684; affinity chromatography technology, PMID 22910413
- FBXW5 interacts with MAP3K7 (physical association). coimmunoprecipitation, epithelial cell, cervical cancer cell line, PMID 19232515; affinity chromatography technology, PMID 19232515
- TSC1 interacts with FBXW5 (physical association). anti tag coimmunoprecipitation, kidney cell line, PMID 18381890; affinity chromatography technology, PMID 18381890
- ZNRF1 interacts with FBXW5 (physical association). anti tag coimmunoprecipitation, epithelial cell, embryonic kidney cell line, PMID 26186194